Pi, Glutamine and the Essential Amino Acids in Modulating the Metabolism in Diabetes and Cancer
The Role of Pi, Glutamine and the Essential Amino Acids in Modulating the Metabolism in Diabetes and Cancer. Lakshmipathi Vadlakonda, et al. J Diabetes Metab Disord. 2020 Dec;19(2):1731-1775. PMC7843791, F3

Reappraisal of Mitochondrial Metabolism. a Current Model of The TCA cycle: The current model of TCA cycle supports the hypotheses that oxidation reactions take place only in the mitochondria, and that the glutamine metabolism (highlighted in the orange colour) by the glutamate dehydrogenase (GLUD) and the glutamate pyruvate amino transferase converge on 2-OG to replenish the oxidative potential of the TCA cycle to increase the production of ATP. The discovery of two mitochondrial pyruvate carrier proteins (MPC1& MPC2), and the subsequent knock out experiments suggest that pyruvate entry through MPC1 into mitochondria promotes reductive carboxylation and succinate oxidation for de novo fatty acid synthesis for mitotic citrate synthesis (see the Fig. ). b Nutrient Oxidations Produce Two Types of Cofactors the NADH and FADH2, which Partition the Hydrogens Between the Production of ATP and NADPH: Nutrient oxidations by dehydrogenases produce two types of reduced cofactors, the NADH and FADH2, which perform dual functions, production of ATP, and preserving the inner mitochondrial membrane (IMM) potential. Inhibition NADH production by complex I by the Complex II activates biosynthesis of NADPH to regenerate NAD+ and maintain the redox homeostasis (the inset box) and conserve the nutrient hydrogens for reduction reactions of the biosynthesis pathway. The nicotinamide nucleotide transhydrogenase (NNT) activates the transhydrogenation of NADH to NADPH. NAD+ activates the deacetylases, and the transcription factors, which regulate the gene transcription and metabolism. FADH2 as the component of respiratory super complex supports ATP synthesis, but maintains the inner mitochondrial membrane (IMM) potential (Δψm) in an uncoupled state, which supports the recycling of Pi between the ADP and ATP. Several FADH2 dependent dehydrogenases, in the cytoplasm, in addition to the mitochondria SDH, inhibit NADH production by complex I by activating the Q-Cycle (see the Table)
